Organism: Homo sapiens

Regulation collected from pathway and interaction resources:
1. AR (Androgen receptor) regulates transcription of [this gene product] [HTRIdb; PMID 20610535]

Intercellular roles and location: intracellular

Target: SPOCD1
Identifier: Q6ZMY3
Protein name: SPOC domain-containing protein 1